malate-aspartate shuttle (GO:0043490), aspartate biosynthetic process (GO:0006532)
GO-CAM causal activity model. Organism: Schizosaccharomyces pombe, Schizosaccharomyces pombe 972h-.

Activities:
1. L-aspartate:2-oxoglutarate transaminase activity, enabled by caa1 [biological aspect of ancestor: GO_REF:0000033]
   2-oxoglutarate(2-) (located in cytosol) + L-aspartate(1-) (located in cytosol) => oxaloacetate(2-) (located in cytosol) + L-glutamate(1-) (located in cytosol) [GO_REF:0000033]
   occurs in: cytosol [GO_REF:0000033, PMID 16823372]
   part of: malate-aspartate shuttle
2. L-malate dehydrogenase (NAD+) activity, enabled by mdh1 [biological aspect of ancestor: GO_REF:0000033]
   (S)-malate(2-) (located in mitochondrial matrix) + NAD(1-) (located in mitochondrial matrix) => NADH(2-) (located in mitochondrial matrix) + oxaloacetate(2-) (located in mitochondrial matrix)
   occurs in: mitochondrial matrix [GO_REF:0000024]
   part of: tricarboxylic acid cycle
3. L-aspartate:2-oxoglutarate transaminase activity, enabled by maa1 [mutant phenotype: PMID 39502420]
   L-aspartate(1-) (located in mitochondrial matrix) + 2-oxoglutarate(2-) (located in mitochondrial matrix) => oxaloacetate(2-) (located in mitochondrial matrix) + glutamate(1-) (located in mitochondrial matrix) [PMID 39502420]
   occurs in: mitochondrial matrix
   part of: malate-aspartate shuttle (part of cellular response to nitrogen starvation) [PMID 39502420]
4. L-malate dehydrogenase (NAD+) activity, enabled by protein
   oxaloacetate(2-) (located in cytosol) + NADH(2-) (located in cytosol) => (S)-malate(2-) (located in cytosol)
   occurs in: cytosol
   part of: malate-aspartate shuttle
5. oxoglutarate:malate antiporter activity, enabled by odc1
   (S)-malate(2-) (located in cytosol) => (S)-malate(2-) (located in mitochondrial matrix) + L-glutamate(1-) (located in mitochondrial matrix)
   occurs in: mitochondrial inner membrane [GO_REF:0000024]
   part of: malate-aspartate shuttle [GO_REF:0000033]
6. L-aspartate:2-oxoglutarate transaminase activity, enabled by caa1 [biological aspect of ancestor: GO_REF:0000033]
   oxaloacetate(2-) (located in cytosol) + L-glutamate(1-) (located in cytosol) => 2-oxoglutarate(2-) (located in cytosol) + L-aspartate(1-) (located in cytosol) [GO_REF:0000033]
   occurs in: cytosol [GO_REF:0000033, PMID 16823372]
   part of: malate-aspartate shuttle [GO_REF:0000111]
7. L-aspartate:2-oxoglutarate transaminase activity, enabled by maa1
   oxaloacetate(2-) (located in mitochondrial matrix) + L-glutamate(1-) (located in mitochondrial matrix) => L-aspartate(1-) (located in mitochondrial matrix) + 2-oxoglutarate(2-) (located in mitochondrial matrix)
   occurs in: mitochondrial matrix [GO_REF:0000024]
   part of: L-aspartate biosynthetic process (part of malate-aspartate shuttle) [GO_REF:0000111]
8. aspartate-tRNA ligase activity, enabled by dar2 [biological aspect of ancestor: GO_REF:0000033]
   input: L-aspartate(1-) (located in mitochondrial matrix); SPMITTRNAASP.01
   occurs in: mitochondrial matrix [GO_REF:0000111]
   part of: tRNA aminoacylation for protein translation [GO_REF:0000033]
9. asparagine synthase (glutamine-hydrolyzing) activity, enabled by asn1 [biological aspect of ancestor: GO_REF:0000033]
   L-aspartate(1-) (located in cytosol) => L-asparagine zwitterion (located in cytosol) [GO_REF:0000033]
   occurs in: cytosol [GO_REF:0000033, PMID 16823372]
   part of: L-asparagine biosynthetic process [PMID 17622533]
10. asparagine-tRNA ligase activity, enabled by slm5 [biological aspect of ancestor, sequence orthology: GO_REF:0000024, GO_REF:0000033]
   input: L-asparagine zwitterion (located in mitochondrial matrix) [GO_REF:0000024, GO_REF:0000033]; SPMITTRNAASN.01
   occurs in: mitochondrial matrix [GO_REF:0000111]
   part of: tRNA aminoacylation for protein translation [GO_REF:0000033]
11. L-asparagine transmembrane transporter activity, enabled by protein
   L-asparagine zwitterion (located in cytosol) => L-asparagine zwitterion (located in mitochondrial matrix)
   occurs in: mitochondrial inner membrane
   part of: asparagine transmembrane transport
12. aspartate:glutamate, proton antiporter activity, enabled by odc1
   L-aspartate(1-) (located in mitochondrial matrix) => L-aspartate(1-) (located in cytosol)
   occurs in: mitochondrial inner membrane [GO_REF:0000024]
   part of: malate-aspartate shuttle [GO_REF:0000033]

Gene products: SPMITTRNAASN.01, SPMITTRNAASP.01, asn1, caa1, dar2, maa1, mdh1, odc1, slm5